sphingosine 1-phosphate receptor 1
KEGG ortholog K04288
Symbol: S1PR1, EDG1, CD363

Pathways
* FoxO signaling pathway (map04068)
* Sphingolipid signaling pathway (map04071)
* Neuroactive ligand-receptor interaction (map04080)
* Efferocytosis (map04148)

Functional classification
* KEGG Orthology (KO) > Brite Hierarchies > Protein families: signaling and cellular processes > G protein-coupled receptors
* KEGG Orthology (KO) > Brite Hierarchies > Protein families: signaling and cellular processes > CD molecules
* G protein-coupled receptors > Rhodopsin family > Lipid > Sphingolipid
* CD molecules > Proteins

Genes in model organisms
* Homo sapiens (human): S1PR1
* Mus musculus (house mouse): S1pr1
* Rattus norvegicus (rat): S1pr1
* Danio rerio (zebrafish): s1pr1

Cross-references
* GO: 0038036
* TC: 9.A.14.2.1

References
* Parrill AL et al. Identification of Edg1 receptor residues that recognize sphingosine 1-phosphate. J Biol Chem 275:39379-84 (2000) doi:10.1074/jbc.M007680200
